Organism: Homo sapiens
Source: NetPath pathway

Members (106):
ADCY2, ADCY3, AKT1, AKT1S1, ANXA1, APEX1, ARF1, ARF6, ARHGEF7, ATF2, ATP1A1, BSG, CALR, CANX, CASP3, CCND3, CCNE1, CDK2, CDK4, CDKN1B, CFL2, CGA, CREB1, CREM, CTSB, DSTN, EIF4EBP1, GGPS1, GIT1, GNA11, GNA12, GNA13, GNAI1, GNAI2, GNAI3, GNAO1, GNAQ, GNAS, GNB1, GNG2, HMGCR, HMGN1, HMGN2, HRAS, HSPA5, HSPA8, IGF1R, IKBKB, IRS2, JAK1
JAK2, KCNIP3, LEP, MAP2K1, MAP2K3, MAP2K6, MAPK1, MAPK14, MAPK3, MAPK8, MAPKAPK2, MTOR, MYL12B, NFKBIA, NFKBIB, NKX2-1, PAX8, PDE4D, PDPK1, PIK3CA, PIK3CG, PIK3R1, PIK3R2, PLCB1, PLD1, PPP1R1B, PRKACA, PRKACB, PRKCA, PRKCZ, PTK2, RAC1, RAF1, RALGDS, RAP1A, RAP1B, RAP1GAP, RB1, RELA, RHOA, RPS6, RPS6KA1, RPS6KB1, SCRIB, SHC1, SLC16A1, SLC2A1, SOCS1, SOCS3, SRC
STAT1, STAT3, TG, TSHB, TSHR, VASP

Category: Thyroid-stimulating hormone (TSH)